# 3-deoxy-D-manno-octulosonic acid-hydrolase
KEGG ortholog K23082
Symbol: kdoH1
EC: 3.2.1.144

## Reactions catalysed
* 1-PEtN-KDO2-lipid A + H2O <=> 1-PEtN-KDO-lipid A + 3-Deoxy-D-manno-octulosonate (R12219)

## Pathways
* Lipopolysaccharide biosynthesis (map00540)
* Metabolic pathways (map01100)

## Modules
* KDO2-lipid A modification pathway (M00867)

## Functional classification
* KEGG Orthology (KO) > Brite Hierarchies > Protein families: metabolism > Lipopolysaccharide biosynthesis proteins
* Enzymes > 3. Hydrolases > 3.2  Glycosylases > 3.2.1  Glycosidases, i.e. enzymes that hydrolyse O- and S-glycosyl compounds > 3.2.1.144  3-deoxyoctulosonase
* Lipopolysaccharide biosynthesis proteins > Lipid A

## Cross-references
* GO: 0050534
* CAZy: GT33

## References
* Stead CM et al. Removal of the outer Kdo from Helicobacter pylori lipopolysaccharide and its impact on the bacterial surface. Mol Microbiol 78:837-52 (2010) doi:10.1111/j.1365-2958.2010.07304.x
